L-Prolinylglycine (Homo sapiens): relations recorded in Recon X
Pathway Commons derived these pairs by rule from the database's reactions. Any PMIDs belong to those reactions, and may not test the pair.

L-Prolinylglycine is produced from L-proline [PMID 15552267]; glycine [PMID 15552267].
L-Prolinylglycine is used to produce L-proline [PMID 15552267]; glycine [PMID 15552267].